Automatic matches of the figure's words to Homo sapiens gene names (unchecked): NOD2, ATG16L1, NLRP3, NLRP2, NLRP4, IRF1, MYD88, NOD1, DAP, TNF, EGFR
Automatic matches of the figure's words to Mus musculus gene names (unchecked): Nod2, Atg16l1, Nlrp3, Nlrp2, Irf1, Myd88, Nod1, Dap, Tnf, Egfr

Caption: Innate immune signaling pathways implicated in bacterial Otitis Media (OM). The most common receptors involved in pattern recognition are the Toll-like receptors (TLRs), and NOD-like receptors (NRLs) of which signaling leads to the activation of Nuclear factor of kappa-B (NF-κB), the main transcription factor involved in cytokine production. Stimulation of NLRP3 leads the inflammasome to recruit and activate caspase-1, which in turn cleaves the pro-forms of IL1ß, Il18. These pro-inflammatory cytokines are in turn released in their mature/bioactive forms. The intracellular Nucleotide oligomerization domain -1 and -2 (NODs 1 and 2) can also induce inflammation through the RICK/RIP2 pathway. However, NOD2 can also induce autophagy through ATG16L1 shifting the balance of NOD2 downstream signaling. Crosstalk between the different immune elements: TLRs/NRLs, the Inflammasome and Growth factors are believed to modulate the immune responses.
Paper: Immunomodulation as a Protective Strategy in Chronic Otitis Media. Anke Leichtle, et al. Front Cell Infect Microbiol. 2022;12:826192. PMC9005906, F1
Pathway figure: Immunomodulation as a Protective Strategy in Chronic Otitis Media
